Fatty acid biosynthesis in Thioalkalivibrio sulfidiphilus (strain HL-EbGR7)

Class: Lipid metabolism

Member: Acyl carrier protein, gene acpP (Tgr7_1834), UniProt B8GSL1
  Location: Cytoplasm
  Function: Carrier of the growing fatty acid chain in fatty acid biosynthesis.
  Evidence for the pathway: by sequence model
Member: Beta-ketoacyl-[acyl-carrier-protein] synthase III, gene fabH (Tgr7_1911), UniProt B8GSX7, EC 2.3.1.180
  malonyl-[ACP] + acetyl-CoA + H(+) = 3-oxobutanoyl-[ACP] + CO2 + CoA [RHEA:12080]
  Location: Cytoplasm
  Evidence for the pathway: by sequence model
